Organism: Homo sapiens

Regulation collected from pathway and interaction resources:
1. Signalling regulators without a cited paper, each acts on [this gene product]: ATM [SPIKE]
2. AR (Androgen receptor) regulates transcription of [this gene product] [HTRIdb; PMID 20610535]
3. YY1 (Transcriptional repressor protein YY1) induces transcription of [this gene product] [SIGNOR; PMID 28592880]

Intercellular roles and location: intracellular, receptor

Target: ATP6V1A
Identifier: P38606
Protein name: V-type proton ATPase catalytic subunit A